BRF1: innate immunity interactions
Curated in InnateDB. Organism: Homo sapiens.

- BRF1 interacts with CXCR2 (physical association). coimmunoprecipitation, epithelial cell, embryonic kidney cell line, PMID 11170396